Organism: Escherichia coli K-12 MG1655
Source: RegulonDB 14.5
Location: 845741-848004, reverse strand
Promoter sequences: the transcription start is the capital letter

Genes in order:
1. glnH (b0811): L-glutamine ABC transporter periplasmic binding protein
2. glnP (b0810): L-glutamine ABC transporter membrane subunit
3. glnQ (b0809): L-glutamine ABC transporter ATP binding subunit

Transcription units:
- glnH, glnP, glnQ, from promoter glnHp1, start -194 from glnH, sequence catcacacaatcgttacataaagattgttttttcatcaggttttacgctaaataatcactGtgttgagtgcacaattttag. Unrated evidence, PMID 3550701.
- glnQ, from promoter glnQp (sigma70), start -168 from glnQ, sequence actgcgtcgtatgctgccgccgctgggtaaccagtggatcatcagcattaaagacacctcGctgtttattgtgatcggcgt; repressed by Fis. Unrated evidence.
- glnH, glnP, glnQ, from promoter glnHp2 (sigma54), start -43 from glnH, sequence gccgcatctcgaaaaatcaaggagttgcaaaactggcacgattttttcatatatgtgaatGtcacgcaggggatcgtcccg; activated by NtrC phosphorylated dimer, IHF; repressed by NtrC phosphorylated dimer. Unrated evidence, PMID 3027504, 3550701.

Operon: glnHPQ
